Type IIIA glycolipid
KEGG glycan G00059
Also called: (Gal)3 (GalNAc)2 (Glc)1 (GlcNAc)1 (LFuc)2 (Cer)1

Properties:
  Mass: 1550.4 (Cer)
  Composition: (Gal)3 (GalNAc)2 (Glc)1 (GlcNAc)1 (LFuc)2 (Cer)1

Reactions:
  UDP-N-acetyl-D-galactosamine + Type IIIH glycolipid <=> UDP + Type IIIA glycolipid (R06197, EC 2.4.1.40)

Pathways:
  Glycosphingolipid biosynthesis - lacto and neolacto series (map00601)
  Metabolic pathways (map01100)

Networks:
  Blood group carbohydrate antigen biosynthesis (nt06035)

Classification:
  Lipids > SP  Sphingolipids > SP05 Neutral glycosphingolipids > SP0505 Galbeta1-4GlcNAcbeta1-3Galbeta1-4Glc- (Neolacto series)
  Blood groups and carbohydrate antigens [br08110.html] > ABO blood group

Comment:
  Same as: C22477

Cross-references:
  CCSD
  GlyTouCan: G51661GQ
  LIPIDMAPS: LMSP0505AJ00
  JCGGDB: JCGG-STR020918
  LipidBank: GSG1374
  GlycoEpitope: EP0255 EP0258

References:
  Clausen H et al. Novel blood group H glycolipid antigens exclusively expressed in blood group A and AB erythrocytes (type 3 chain H). I. Isolation and chemical characterization. J Biol Chem 261:1380-7 (1986) PMID:3944091
